Reactions and enzymes of one metabolic pathway
1. UDP-N-acetyl-alpha-D-glucosamine + ditrans,octacis-undecaprenyl phosphate = UMP + N-acetyl-alpha-D-glucosaminyl-diphospho-ditrans,octacis-undecaprenol
   enzyme: UDP-N-acetylglucosamine-undecaprenyl-phosphate N-acetylglucosaminephosphotransferase (EC 2.7.8.33) [Escherichia coli K-12 wecA; Bacillus subtilis subsp. subtilis str. 168 tagO]
   note: natural substrates
   ids: KEGG R08856; MetaCyc GLCNACPTRANS-RXN; BRENDA BR49478
2. UDP-alpha-D-galactose + N-acetyl-alpha-D-glucosaminyl-diphospho-ditrans,octacis-undecaprenol = UDP + beta-D-Gal-(1->3)-alpha-D-GlcNAc-diphospho-ditrans,octacis-undecaprenol
   enzyme: UDP-Gal:alpha-D-GlcNAc-diphosphoundecaprenol beta-1,3-galactosyltransferase (EC 2.4.1.303)
   note: natural substrates
   ids: MetaCyc RXN-14558; BRENDA BR50652
3. GDP-alpha-D-mannose + beta-D-Gal-(1rarr3)-alpha-D-GlcNAc-PP-Und = alpha-D-Man-(1rarr4)-beta-D-Gal-(1rarr3)-alpha-D-GlcNAc-PP-Und + GDP + H+
   enzyme:  (EC 2.4.1)
   note: natural substrates
   ids: MetaCyc RXN-22096
4. dTDP-N-acetylviosamine + alpha-D-Man-(1rarr4)-beta-D-Gal-(1rarr3)-alpha-D-GlcNAc-PP-Und = beta-D-Qui4NAc-(1rarr2)-alpha-D-Man-(1rarr4)-beta-D-Gal-(1rarr3)-alpha-D-GlcNAc-PP-Und + dTDP + H+
   enzyme:  (EC 2.4.1)
   note: natural substrates
   ids: MetaCyc RXN-22097
5. dTDP-beta-L-rhamnose + beta-D-Qui4NAc-(1rarr2)-alpha-D-Man-(1rarr4)-beta-D-Gal-(1rarr3)-alpha-D-GlcNAc-PP-Und = beta-D-Qui4NAc-(1rarr2)-[alpha-L-Rha-(1rarr3)]-alpha-D-Man-(1rarr4)-beta-D-Gal-(1rarr3)-alpha-D-GlcNAc-PP-Und + dTDP + H+
   enzyme:  (EC 2.4.1)
   note: natural substrates
   ids: MetaCyc RXN-22098
6. beta-D-Qui4NAc-(1rarr2)-[alpha-L-Rha-(1rarr3)]-alpha-D-Man-(1rarr4)-beta-D-Gal-(1rarr3)-alpha-D-GlcNAc-PP-Und = Escherichia coli serotype O:7 O antigen + di-trans,octa-cis-undecaprenyl diphosphate + H+
   enzyme:  (EC 2.4.99)
   note: natural substrates, protein
   ids: MetaCyc RXN-22099
7. beta-D-Qui4NAc-(1rarr2)-[alpha-L-Rha-(1rarr3)]-alpha-D-Man-(1rarr4)-beta-D-Gal-(1rarr3)-alpha-D-GlcNAc-PP-Und + H+ = beta-D-Qui4NAc-(1rarr2)-[alpha-L-Rha-(1rarr3)]-alpha-D-Man-(1rarr4)-beta-D-Gal-(1rarr3)-alpha-D-GlcNAc-PP-Und + H+
   enzyme: no enzyme assigned
   note: natural substrates
   ids: MetaCyc TRANS-RXN-444
Gene names in square brackets are Swiss-Prot proteins with that EC number.

Pathway: Escherichia coli serotype O:7 O antigen biosynthesis (MetaCyc pathway; reactions matched in BKMS-react)